Curated chemical-gene interactions, Comparative Toxicogenomics Database
Organism: Rattus norvegicus

The compound results in decreased expression of protein:
- Il10, Il1b, Il6 (PMID 21175575)

Compound: phosphoaspirin (MeSH C527365)
